hydrocortisone hemisuccinate
Homo sapiens, Comparative Toxicogenomics Database, MeSH C007133

Hydrocortisone hemisuccinate results in decreased secretion of protein:
- IL18, IL1B, IL6, TNF (PMID 20421217)

Hydrocortisone hemisuccinate affects the expression of protein:
- F2 (PMID 12542493)

Interactions in context:
- [hydrocortisone hemisuccinate co-treated with Dimethyl Sulfoxide] results in increased expression of CYP1A2 (PMID 18347083)
- [hydrocortisone hemisuccinate co-treated with Dimethyl Sulfoxide] results in increased expression of CYP3A4 (PMID 18347083)

Effects on cell and tissue processes:
- [Dimethyl Sulfoxide co-treated with hydrocortisone hemisuccinate] results in increased positive regulation of hepatocyte differentiation, in Hepatocytes, Cell Line, Tumor (PMID 35748891)
- [hydrocortisone hemisuccinate co-treated with Dimethyl Sulfoxide] results in increased positive regulation of hepatocyte differentiation, in Hepatocytes, Cell Line, Tumor (PMID 18347083)
